EC 3.2.1.55: non-reducing end alpha-L-arabinofuranosidase (BRENDA) (part 15 of 17)
Reaction: hydrolysis of terminal non-reducing alpha-L-arabinofuranoside residues in alpha-L-arabinosides

Protein in Thermoanaerobacter ethanolicus: strain JW200 [Numan 2006]
Molecular weight in Thermoanaerobacter ethanolicus: 85000 Da (method not mentioned) [Numan 2006]
Temperature optimum in Thermoanaerobacter ethanolicus: 65 °C [Numan 2006]
Application in Thermoanaerobacter ethanolicus: biotechnology (degradation of lignocellulose, hemicellulose and pectin) [Numan 2006]; food industry (clarification of fruit juices for wine industry) [Numan 2006]
Names used in Thermoanaerobacter ethanolicus: alpha-L-Afase [Numan 2006]; alpha-L-arabinofuranosidase [Numan 2006]; alpha-L-arabinofuranoside arabinofuranohydrolase [Numan 2006]; xarB [Numan 2006]

Protein in Streptomyces sp. 17-1: no. 17-1 [Kaji 1981, Greve 1984, Lee 1987, Tajana 1992, Manin 1994, Schyns 1994, Kaneko 1994]
Substrates and products in Streptomyces sp. 17-1: 1,3-arabinan + H2O -> L-arabinose [Kaji 1981]; 1,5-L-arabinan + H2O => L-arabinose + ? [Kaji 1981, Tajana 1992]; L-arabinogalactan + H2O -> L-arabinose + ? [Kaji 1981, Lee 1987, Manin 1994]; L-arabinoxylan + H2O => L-arabinose + ? [Kaji 1981, Lee 1987, Tajana 1992, Manin 1994]; inactive on gum arabic and p-nitrophenyl-alpha- and beta-galactopyranosides, purified enzyme is inactive on xylan, galactan, soluble starch, carboxymethyl cellulose, xyloside, glycoside, mannoside, fucoside, N-acetyl-glucosaminides and N-acetyl-galactosaminides [Kaji 1981]; p-nitrophenyl-alpha-L-arabinofuranoside + H2O -> p-nitrophenol + L-arabinose [Greve 1984, Lee 1987, Tajana 1992, Manin 1994, Schyns 1994]; phenyl alpha-L-arabinofuranoside + H2O => L-arabinose + phenol [Greve 1984, Lee 1987, Tajana 1992, Manin 1994, Schyns 1994, Kaneko 1994]

Protein in Butyrivibrio fibrisolvens GS113: GS113 [Hespell 1992, Schyns 1994, Kaneko 1994, Gilead 1995, Schwarz 1995, Luonteri 1999, Yanai 2000]
Natural substrates and products in Butyrivibrio fibrisolvens GS113: beet arabinan + H2O -> L-arabinose + ? [Gilead 1995, Luonteri 1999, Yanai 2000]; oat spelt xylan + H2O -> L-arabinose + ? [Gilead 1995, Schwarz 1995]
Substrates and products in Butyrivibrio fibrisolvens GS113: 4-nitrophenyl alpha-L-arabinofuranoside + H2O -> 4-nitrophenol + alpha-L-arabinofuranose [Hespell 1992]; arabinoxylobiose + H2O -> L-arabinose + xylobiose [Hespell 1992]; methylumbelliferyl-alpha-L-arabinofuranoside + H2O -> methylumbelliferone [Hespell 1992, Schwarz 1995]; no release of sugars from cellulose, carboxymethyl cellulose or ara-arabinogalactan, no activity on arabinoxylobiose linked to coumaric or ferulic acid [Hespell 1992]; phenyl alpha-L-arabinofuranoside + H2O => L-arabinose + phenol [Hespell 1992, Schyns 1994, Kaneko 1994, Gilead 1995, Schwarz 1995, Luonteri 1999, Yanai 2000]

Protein in Raphanus sativus: radish [Hirano 1994, Debeche 2000]; RsAraf1 (Q3V5Q1) [Kotake 2006]
Natural substrates and products in Raphanus sativus: RsAraf1 hydrolyses alpha-L-arabinofuranosyl residues of the carbohydrate moieties of arabinogalactan proteins in immature radish seeds [Kotake 2006]
Substrates and products in Raphanus sativus: phenyl alpha-L-arabinofuranoside + H2O => L-arabinose + phenol [Debeche 2000]
Source tissue in Raphanus sativus: seed [Hirano 1994, Debeche 2000]; seed (immature. RsAraf1 is expressed throughout seed development) [Kotake 2006]; seedling (weakly expressed in young seedlings) [Kotake 2006]
Names used in Raphanus sativus: alpha-L-arabinofuranosidase/beta-D-xylosidase [Kotake 2006]

Protein in Dichomitus squalens: studied in [Manin 1994, Fernandez-Espinar 1994, Kaneko 1994, Christakopoulos 2000, Yanai 2000]
Substrates and products in Dichomitus squalens: L-arabinogalactan + H2O -> L-arabinose + ? [Manin 1994, Fernandez-Espinar 1994, Christakopoulos 2000, Yanai 2000]; phenyl alpha-L-arabinofuranoside + H2O => L-arabinose + phenol [Manin 1994, Fernandez-Espinar 1994, Kaneko 1994, Christakopoulos 2000, Yanai 2000]; 4-nitrophenyl alpha-L-arabinofuranoside + H2O -> 4-nitrophenol + alpha-L-arabinofuranose [Fernandez-Espinar 1994]
KM in Dichomitus squalens: 1.64 mM for 4-nitrophenyl alpha-L-arabinofuranoside [Fernandez-Espinar 1994]
Molecular weight in Dichomitus squalens: 60000 Da [Fernandez-Espinar 1994, Yanai 2000]
pH optimum in Dichomitus squalens: 3.5 [Fernandez-Espinar 1994]
Temperature optimum in Dichomitus squalens: 60 °C [Manin 1994, Fernandez-Espinar 1994, Kaneko 1994, Christakopoulos 2000]

Protein in Brevibacillus brevis: studied in [Numan 2006]
Molecular weight in Brevibacillus brevis: 60000 Da [Numan 2006]
Application in Brevibacillus brevis: biotechnology (degradation of lignocellulose, hemicellulose and pectin) [Numan 2006]; food industry (clarification of fruit juices for wine industry) [Numan 2006]
Names used in Brevibacillus brevis: AFase [Numan 2006]; alpha-L-Afase [Numan 2006]; alpha-L-arabinofuranosidase [Numan 2006]; alpha-L-arabinofuranoside arabinofuranohydrolase [Numan 2006]

Protein in Bifidobacterium sp.: studied in [Sörensen 2006]
Substrates and products in Bifidobacterium sp.: arabinoxylan + H2O -> ? (GH43 enzyme selectively hydrolyses (1,3)-alpha-L-arabinofuranosyl residues of doubly substituted xylopyranosyl residues in arabinoxylan and in arabinoxylan-derived oligosaccharides. Combinations (50:50) of the GH43 alpha-AraF from Bifidobacterium sp. and the GH51 alpha-AraFs from Meripilus giganteus or Humicola insolens results in a synergistic increase in arabinose release from water-soluble wheat arabinoxylan) [Sörensen 2006]; arabinoxylo-oligosaccharides + H2O -> ? (GH43 enzyme selectively hydrolysed (1,3)-alpha-L-arabinofuranosyl residues of doubly substituted xylopyranosyl residues in arabinoxylan and in arabinoxylan-derived oligosaccharides) [Sörensen 2006]; no activity with p-nitrophenyl-alpha-L-arabinofuranoside, GH43 alpha-L-arabinofuranosidase [Sörensen 2006]
pH optimum in Bifidobacterium sp.: 6 (release of arabinose from water-soluble wheat arabinoxylan, GH43 alpha-L-arabinofuranosidase. Arabinose release catalysed by the Bifidobacterium sp. GH43 enzyme is almost nil outside the exact optimum) [Sörensen 2006]
Temperature optimum in Bifidobacterium sp.: 40 °C (release of arabinose from water-soluble wheat arabinoxylan, GH43 alpha-L-arabinofuranosidase. Arabinose release catalysed by the Bifidobacterium sp. GH43 enzyme is almost nil outside the exact optimum) [Sörensen 2006]
Names used in Bifidobacterium sp.: alpha-AraF [Sörensen 2006]; GH43 alpha-L-arabinofuranosidase [Sörensen 2006]

Protein in Acetivibrio thermocellus ATCC 27405: Cthe_2548 (A3DIH0) [Goyal 2014]; Cthe_1271 (A3DEX4) (two isozymes) [Ahmed 2013b]
Natural substrates and products in Acetivibrio thermocellus ATCC 27405: the enzyme in combination with endoxylanase leads to complete breakdown of L-arabinosyl-substituted xylans [Goyal 2014]
Substrates and products in Acetivibrio thermocellus ATCC 27405: 4-nitrophenyl alpha-L-arabinofuranoside + H2O -> 4-nitrophenol + L-arabinofuranose [Ahmed 2013b]; beechwood xylan + H2O -> ? [Ahmed 2013b]; birchwood xylan + H2O -> ? [Ahmed 2013b]; good substrates are rye and wheat arabinoxylan and oat spelt xylan with release of L-arabinose. Lower activity with xylan from beechwood and birchwood, arabinogalactan, arabinan from sugar beet, carboxy methyl cellulose and carboxy ethylcellulose [Ahmed 2013b]; oat spelt xylan + H2O -> ? [Ahmed 2013b]

Protein in Aspergillus niger N400(CBS 120-49): studied in [Van der Veen 1991, Luonteri 1995]
Natural substrates and products in Aspergillus niger N400(CBS 120-49): beet arabinan + H2O -> L-arabinose + ? (prepared from sugar beet chips) [Van der Veen 1991]
Substrates and products in Aspergillus niger N400(CBS 120-49): p-nitrophenyl-alpha-L-arabinofuranoside + H2O -> p-nitrophenol + L-arabinose [Van der Veen 1991, Luonteri 1995]; phenyl alpha-L-arabinofuranoside + H2O => L-arabinose + phenol [Van der Veen 1991, Luonteri 1995]; 1,5-L-arabinan + H2O => L-arabinose + ? [Luonteri 1995]; L-arabinan + H2O -> (1,5-alpha-L-arabinose)25 + ? [Luonteri 1995]; phenyl-alpha-L-arabinofuranoside + H2O -> L-arabinose + phenol [Luonteri 1995]

Protein in Aspergillus niger 5-16: studied in [Kaneko 1993, Kaneko 1994]
Substrates and products in Aspergillus niger 5-16: L-arabinan + H2O -> (1,5-alpha-L-arabinose)25 + ? [Kaneko 1993]; O-beta-D-xylopyranosyl-(1-4-)-O-[alpha-L-arabinofuranosyl-(1-3)]-O-beta-D-xylopyranosyl-(1-4)-D-xylopyranose, O-beta-D-xylopyranosyl-(1-2)-O-alpha-L-arabinofuranosyl-(1-3)-O-beta-D-xylopyranosyl(1-4)-O-beta-D-xylopyranosyl-(1-4)-D-xylopyranose, gum arabic and arabinoxylan are no substrates [Kaneko 1993]; O-alpha-L-arabinofuranosyl-(1-3-)-O-beta-D-xylopyranosyl-(1-4)-D-xylopyranose + H2O -> L-arabinose + O-beta-D-xylopyranosyl-(1-4)-D-xylopyranose [Kaneko 1993, Kaneko 1994]; p-nitrophenyl-alpha-L-arabinofuranoside + H2O -> p-nitrophenol + L-arabinose [Kaneko 1993]; phenyl alpha-L-arabinofuranoside + H2O => L-arabinose + phenol [Kaneko 1993, Kaneko 1994]; L-arabinan + H2O => (1,5-alpha-L-arabinose)25 + ? [Kaneko 1994]

Protein in Bacillus subtilis 03. Jun: strain 3-6 [Kaneko 1994, Debeche 2000]
Substrates and products in Bacillus subtilis 03. Jun: L-arabinan + H2O => (1,5-alpha-L-arabinose)25 + ? [Kaneko 1994]; O-beta-D-xylopyranosyl-(1-2)-O-alpha-L-arabinofuranosyl-(1-3)-O-beta-D-xylopyranosyl-(1-4)-O-beta-D-xylopyranosyl-(1-4)-D-xylopyranose, arabinoxylan, gum arabic and arabinogalactan are no substrates [Kaneko 1994]; O-alpha-L-arabinofuranosyl-(1-3-)-O-beta-D-xylopyranosyl-(1-4)-D-xylopyranose + H2O -> L-arabinose + O-beta-D-xylopyranosyl-(1-4)-D-xylopyranose [Kaneko 1994]; O-beta-D-xylopyranosyl-(1-4)-[O-alpha-L-arabinofuranosyl-(1-3)]-O-beta-D-xylopyranosyl-(1-4)-D-xylopyranose + H2O -> L-arabinose + O-beta-D-xylopyranosyl-(1-4)-O-beta-D-xylopyranosyl-(1-4)-D-xylopyranose [Kaneko 1994]; phenyl alpha-L-arabinofuranoside + H2O => L-arabinose + phenol [Kaneko 1994, Debeche 2000]; p-nitrophenyl-alpha-L-arabinofuranoside + H2O -> p-nitrophenol + L-arabinose [Debeche 2000]

Protein in Thermobacillus xylanilyticus D3: D3 [Debeche 2000]; studied in [Numan 2006]
Natural substrates and products in Thermobacillus xylanilyticus D3: wheat L-arabino-D-xylan + H2O -> L-arabinose + ? [Debeche 2000]
Substrates and products in Thermobacillus xylanilyticus D3: L-arabinoxylan + H2O => L-arabinose + ? [Debeche 2000]; does not hydrolyze p-nitrophenyl-alpha-L-arabinopyranoside or gum arabic [Debeche 2000]; p-nitrophenyl-alpha-L-arabinofuranoside + H2O -> p-nitrophenol + L-arabinose [Debeche 2000]; phenyl alpha-L-arabinofuranoside + H2O => L-arabinose + phenol [Debeche 2000]

Protein in Bifidobacterium longum B667: abfB (Q841V6) [Margolles 2003]; B667 [Numan 2006]
Natural substrates and products in Bifidobacterium longum B667: enzyme might have a role in the degradation of L-arabinose-containing polysaccharides together with other glycosidases [Margolles 2003]
Substrates and products in Bifidobacterium longum B667: 4-nitrophenyl alpha-L-arabinofuranoside + H2O -> 4-nitrophenol + alpha-L-arabinofuranose [Margolles 2003]; alpha-L-arabinofuranobiose + H2O -> alpha-L-arabinofuranose [Margolles 2003]; alpha-L-arabinofuranopentaose + H2O -> alpha-L-arabinofuranose [Margolles 2003]; substrate specificity, no endoarabinanase activity [Margolles 2003]

Protein in Fragaria x ananassa: cv. Camarosa and Toyonoka, genes FaAra1, FaAra2 and FaAra3 [Rosli 2009]
Substrates and products in Fragaria x ananassa: 4-nitrophenyl alpha-L-arabinofuranoside + H2O -> 4-nitrophenol + alpha-L-arabinofuranose [Rosli 2009]
Source tissue in Fragaria x ananassa: fruit (different developmental stages, RT-PCR expression analysis, the enzyme activity is highest at full ripe stage and higher in cultuvar Toyonoka compared to cultivar Camarosa, overview) [Rosli 2009]
pH optimum in Fragaria x ananassa: 4.5 (assay at) [Rosli 2009]
Temperature optimum in Fragaria x ananassa: 37 °C (assay at) [Rosli 2009]
Cloning in Fragaria x ananassa: genes FaAra1, FaAra2 and FaAra3, DNA and amino acid sequence determination and analysis, phylogenetic analysis [Rosli 2009]
Names used in Fragaria x ananassa: alpha-L-arafase [Rosli 2009]

Protein in Linum usitatissimum: studied in [Rasmussen 2010]
Natural substrates and products in Linum usitatissimum: birchwood xylan + H2O -> L-arabinose + ? [Rasmussen 2010]; wheat arabinoxylan + H2O -> L-arabinose + ? [Rasmussen 2010]
Substrates and products in Linum usitatissimum: 4-nitrophenyl alpha-L-arabinofuranoside + H2O -> 4-nitrophenol + alpha-L-arabinofuranose [Rasmussen 2010]
KM in Linum usitatissimum: 20 mM for 4-nitrophenyl alpha-L-arabinofuranoside (in 0.1 M sodium acetate, pH 6 at 40°C for 30 min) [Rasmussen 2010]
Source tissue in Linum usitatissimum: seed (seed mucilage) [Rasmussen 2010]
Names used in Linum usitatissimum: alpha-L-arabinofuranosidase [Rasmussen 2010]

Protein in Streptomyces sp. 3: no. 003 [Kaji 1981]
Substrates and products in Streptomyces sp. 3: 1,3-arabinan + H2O -> L-arabinose [Kaji 1981]; 1,5-L-arabinan + H2O => L-arabinose + ? [Kaji 1981]; L-arabinogalactan + H2O -> L-arabinose + ? [Kaji 1981]; L-arabinoxylan + H2O => L-arabinose + ? [Kaji 1981]; inactive on gum arabic and p-nitrophenyl-alpha- and beta-galactopyranosides, purified enzyme is inactive on xylan, galactan, soluble starch, carboxymethyl cellulose, xyloside, glycoside, mannoside, fucoside, N-acetyl-glucosaminides and N-acetyl-galactosaminides [Kaji 1981]

Protein in Streptomyces diastaticus ET/BW200: studied in [Tajana 1992]
Substrates and products in Streptomyces diastaticus ET/BW200: 1,5-L-arabinan + H2O => L-arabinose + ? [Tajana 1992]; carboxymethyl-arabinan + H2O -> L-arabinose + ? (debranched substrate from sugar beets) [Tajana 1992]; L-arabinoxylan + H2O => L-arabinose + ? [Tajana 1992]; p-nitrophenyl-alpha-L-arabinofuranoside + H2O -> p-nitrophenol + L-arabinose [Tajana 1992]; phenyl alpha-L-arabinofuranoside + H2O => L-arabinose + phenol [Tajana 1992]

Protein in Aspergillus niger 3M43: 3M43 [Scott 1997]
Natural substrates and products in Aspergillus niger 3M43: sugar beet pectin + H2O => L-arabinose + ? [Scott 1997]; wheat L-arabino-D-xylan + H2O -> L-arabinose + ? [Scott 1997]
Substrates and products in Aspergillus niger 3M43: L-arabinogalactan + H2O -> L-arabinose + ? [Scott 1997]; L-arabinoxylan + H2O => L-arabinose + ? [Scott 1997]; phenyl alpha-L-arabinofuranoside + H2O => L-arabinose + phenol [Scott 1997]

Protein in Fusarium oxysporum F3: F3 [Christakopoulos 2000]
Substrates and products in Fusarium oxysporum F3: L-arabinan + H2O -> (1,5-alpha-L-arabinose)25 + ? [Christakopoulos 2000]; L-arabinogalactan + H2O -> L-arabinose + ? [Christakopoulos 2000]; does not hydrolyze p-nitrophenyl-alpha-L-arabinopyranoside [Christakopoulos 2000]; p-nitrophenyl-alpha-L-arabinofuranoside + H2O -> p-nitrophenol + L-arabinose [Christakopoulos 2000]; phenyl alpha-L-arabinofuranoside + H2O => L-arabinose + phenol [Christakopoulos 2000]

Protein in Kuraishia capsulata X91: X91 [Yanai 2000]
Substrates and products in Kuraishia capsulata X91: 1,5-alpha-L-arabinobiose + H2O -> L-arabinose [Yanai 2000]; 1,5-alpha-L-arabinotetraose + H2O -> L-arabinose [Yanai 2000]; 1,5-alpha-L-arabinotriose + 2 H2O -> 3 L-arabinose [Yanai 2000]; shows very little or no activity towards p-nitrophenyl alpha-L-rhamnopyranoside, p-nitrophenyl-beta-D-glucopyranoside, p-nitrophenyl-beta-D-xylopyranoside and p-nitrophenyl-beta-D-cellobioside [Yanai 2000]; phenyl alpha-L-arabinofuranoside + H2O => L-arabinose + phenol [Yanai 2000]

Protein in Streptomyces thermoviolaceus OPC-520: OPC-520 [Tsujibo 2002]
Natural substrates and products in Streptomyces thermoviolaceus OPC-520: oat spelt xylan + H2O -> L-arabinose + ? [Tsujibo 2002]
Substrates and products in Streptomyces thermoviolaceus OPC-520: L-arabinoxylan + H2O => L-arabinose + ? [Tsujibo 2002]; no hydrolysis observed with birchwood xylan, linear 1,5-arabinan, arabinogalactan, gum arabic, p-nitrophenyl alpha-L-arabinopyranoside, p-nitrophenyl beta-D-xylopyranoside, p-nitrophenyl beta-D-galactopyranoside or p-nitrophenyl beta-D-glucopyranoside [Tsujibo 2002]; p-nitrophenyl-alpha-L-arabinofuranoside + H2O -> p-nitrophenol + L-arabinose [Tsujibo 2002]; phenyl alpha-L-arabinofuranoside + H2O => L-arabinose + phenol [Tsujibo 2002]

Protein in Rhizomucor pusillus HHT-1: studied in [Rahman 2003b]
Substrates and products in Rhizomucor pusillus HHT-1: (1-5)-alpha-L-arabinofuranooligosaccharides + H2O -> alpha-L-arabinose + ? [Rahman 2003b]; 4-nitrophenyl alpha-L-arabinofuranoside + H2O -> 4-nitrophenol + alpha-L-arabinofuranose [Rahman 2003b]; arabinan + H2O -> alpha-L-arabinose + ? (from sugar beet, enzyme shows preference for hydrolysis of the terminal arabinofuranosyl residues, (1-5)-linked, of the arabinan backbone rather than the arabinosylside chain, alpha(1-3)-linked residues) [Rahman 2003b]; debranched arabinan + H2O -> alpha-L-arabinose + ? [Rahman 2003b]; substrate specificity, specific for alpha-L-arabinofuranosyl residues of arabinan, overview [Rahman 2003b]

Protein in Aureobasidium pullulans NRRL Y-2311-1: abfA (Q6RKQ1) [de Wet 2008]
Substrates and products in Aureobasidium pullulans NRRL Y-2311-1: alpha-1,5-L-arabinopentaose + H2O -> L-arabinose + ? (low activity) [de Wet 2008]; alpha-1,5-L-arabinotetraose + H2O -> L-arabinose + ? (low activity) [de Wet 2008]; alpha-1,5-L-arabinotriose + H2O -> L-arabinose + ? (low activity) [de Wet 2008]; arabinoxylan + H2O -> ? (the enzyme releases arabinose from maize fiber, oat spelt arabinoxylan, and wheat arabinoxylan, but not from larch wood arabinogalactan or alpha-1,5-debranched arabinan) [de Wet 2008]; p-nitrophenyl-alpha-L-arabinofuranoside + H2O -> p-nitrophenol + L-arabinofuranose [de Wet 2008]

Protein in Trichoderma koningii G-39: studied in [Wan 2007]
Substrates and products in Trichoderma koningii G-39: 2,5-dinitrophenyl-alpha-L-arabinofuranoside + H2O -> 2,5-dinitrophenol + L-arabinofuranose [Wan 2007]; 4-chloro-2-nitrophenyl-alpha-L-arabinofuranoside + H2O -> 4-chloro-2-nitrophenol + L-arabinofuranose [Wan 2007]; m-nitrophenyl-alpha-L-arabinofuranoside + H2O -> m-nitrophenol + L-arabinofuranose [Wan 2007]; p-cyanophenyl-alpha-L-arabinofuranoside + H2O -> p-cyanophenol + L-arabinofuranose [Wan 2007]; p-nitrophenyl-alpha-L-arabinofuranoside + H2O -> p-nitrophenol + L-arabinofuranose [Wan 2007]

Protein in Anoxybacillus kestanbolensis AC26Sari: abf (B2D088) [Canakci 2008]
Substrates and products in Anoxybacillus kestanbolensis AC26Sari: 1,5-alpha-L-arabinotetraose + H2O -> L-arabinose [Canakci 2008]; 1,5-alpha-L-arabinotriose + 2 H2O -> 3 L-arabinose [Canakci 2008]; no activity with a variety of p-nitrophenyl-glycosides, including those with beta-linkages and pyranoside conformations of arabinose [Canakci 2008]; oat spelt xylan + H2O -> L-arabinose + ? [Canakci 2008]; p-nitrophenyl-alpha-L-arabinofuranoside + H2O -> p-nitrophenol + L-arabinose [Canakci 2008]

Protein in Bacillus subtilis 168T+: abfA (P94531) [Inacio 2008]
Substrates and products in Bacillus subtilis 168T+: 1,5-alpha-L-arabinobiose + H2O -> ? [Inacio 2008]; 1,5-alpha-L-arabinotriose + H2O -> ? [Inacio 2008]; linear alpha-1,5-L-arabinan + H2O -> ? [Inacio 2008]; AbfA acts preferentially on (1-5) linkages of linear alpha-1,5-L-arabinan and alpha-1,5-linked arabino-oligomers, and is much less effective on branched sugar beet arabinan and arabinoxylan and arabinogalactan [Inacio 2008]; p-nitrophenyl-alpha-L-arabinofuranoside + H2O -> p-nitrophenol + L-arabinofuranose [Inacio 2008]

Protein in Aspergillus vadensis CBS 137441: gene abfB [Culleton 2014]
Substrates and products in Aspergillus vadensis CBS 137441: 4-methylumbelliferyl-alpha-L-arabinopyranoside + H2O -> 4-methylumbelliferol + alpha-L-arabinopyranose (artificial) [Culleton 2014]; 4-nitrophenyl alpha-L-arabinofuranoside + H2O -> 4-nitrophenol + L-arabinofuranose (best substrate) [Culleton 2014]; debranched sugar beet arabinan + H2O -> ? (low activity) [Culleton 2014]; sugar beet arabinan + H2O -> ? (low activity) [Culleton 2014]; wheat flour arabinoxylan + H2O -> ? (low activity) [Culleton 2014]

Protein in Paenibacillus sp. DG-22: A0A075EDT8 (gene abfA) [Lee 2014]
Natural substrates and products in Paenibacillus sp. DG-22: the enzyme catalyzes the hydrolysis of alpha-linked L-arabinofuranosyl residues at the nonreducing ends of arabinose-containing hemicelluloses such as arabinoxylans, arabinans, and arabinogalactans [Lee 2014]
Substrates and products in Paenibacillus sp. DG-22: 4-methylumbelliferyl alpha-L-arabinofuranoside + H2O -> 4-methylumbelliferol + alpha-L-arabinofuranose [Lee 2014]; 4-nitrophenyl alpha-L-arabinofuranoside + H2O -> 4-nitrophenol + L-arabinofuranose [Lee 2014]; substrate specificity, overview. Poor activity with p-nitrophenyl beta-D-xylopyranoside [Lee 2014]; oat spelt arabinoxylan + H2O -> ? [Lee 2014]

Protein in Paenibacillus sp. THS1: studied in [Bouraoui 2016]
Substrates and products in Paenibacillus sp. THS1: 4-nitrophenyl + H2O -> 4-nitrophenol + beta-D-xylopyranose [Bouraoui 2016]; 4-nitrophenyl alpha-L-arabinofuranoside + H2O -> 4-nitrophenol + L-arabinofuranose [Bouraoui 2016]; 4-nitrophenyl beta-D-galactofuranoside + H2O -> 4-nitrophenol + beta-D-galactofuranose [Bouraoui 2016]; 4-nitrophenyl beta-D-xylopyranoside -> 4-nitrophenol + D-xylopyranose [Bouraoui 2016]; the enzyme additionally displays endo-xylanase activity, cleaving beta-1,4 bonds in heteroxylans [Bouraoui 2016]

Protein in Cellulosimicrobium cellulans: studied in [Yuan 2016]
Substrates and products in Cellulosimicrobium cellulans: 4-nitrophenyl alpha-L-arabinofuranoside + H2O -> 4-nitrophenol + L-arabinofuranose (14.4% activity compared to 4-nitrophenyl beta-D-xyloside) [Yuan 2016]; 4-nitrophenyl beta-D-xyloside + H2O -> 4-nitrophenol + D-xylose (100% activity) [Yuan 2016]
Subunits in Cellulosimicrobium cellulans: x * 95000, SDS-PAGE [Yuan 2016]
Cloning in Cellulosimicrobium cellulans: expressed in Escherichia coli BL21(DE3) cells [Yuan 2016]
Names used in Cellulosimicrobium cellulans: ccxyl3a (gene name of multifunctional beta-xylosidase/alpha-L-arabinofuranosidase/beta-glucosidase) [Yuan 2016]

Protein in Penicillium oxalicum 68: studied in [Hu 2018]
Substrates and products in Penicillium oxalicum 68: 4-nitrophenyl alpha-L-arabinofuranoside + H2O -> 4-nitrophenol + alpha-L-arabinofuranose (high activity) [Hu 2018]; 4-nitrophenyl beta-L-glucoside + H2O -> 4-nitrophenol + beta-L-glucose (little activity) [Hu 2018]; the enzyme is specific for cleavage of alpha-1,3-arabinofuranosyl residues, and with the absence of activity towards alpha-1,2-arabinofuranose, alpha-1,5-arabinofuranose, linear alpha-L-1,5-arabinan, xylan, 4-nitrophenyl alpha-L-arabinopyranoside, 4-nitrophenyl alpha-L-galactoside, 4-nitrophenyl beta-L-galactoside and 4-nitrophenyl alpha-L-glucoside [Hu 2018]; sugar beet arabinan + H2O -> ? [Hu 2018]; wheat arabinoxylan + H2O -> ? [Hu 2018]

References:
[Van der Veen 1991] Van der Veen, P.; Flipphi, M.J.A.; Voragen, A.G.J.; Visser, J. Induction, purification and characterisation of arabinases produced by Aspergillus niger (1991), Arch. Microbiol., 157, 23-28.
[Kaji 1981] Kaji, A.; Sato, M.; Tsutsui, Y. An alpha-L-arabinofuranosidase produced by wild-type Streptomyces sp. No. 17-1 (1981), Agric. Biol. Chem., 45, 925-931.
[Greve 1984] Greve, L.C.; Labavitch, J.M.; Hungate, R.E. alpha-L-Arabinofuranosidase from Ruminococcus albus 8: purification and possible role in hydrolysis of alfalfa cell wall (1984), Appl. Environ. Microbiol., 47, 1135-1140.
[Lee 1987] Lee, S.F.; Forsberg, C.W. Purification and characterization of an alpha-L-arabinofuranosidase from Clostridium acetobutylicum ATCC 824 (1987), Can. J. Microbiol., 33, 1011-1016.
[Hespell 1992] Hespell, R.B.; O'Bryan, P. Purification and characterization of an alpha-L-arabinofuranosidase from Butyrivibrio fibrisolvens GS113 (1992), Appl. Environ. Microbiol., 58, 1082-1088.
[Tajana 1992] Tajana, E.; Fiechter, A.; Zimmermann, W. Purification and characterization of two alpha-L-arabinofuranosidases from Streptomyces diastaticus (1992), Appl. Environ. Microbiol., 58, 1447-1450.
[Kaneko 1993] Kaneko, S.; Shimasaki, T.; Kusakabe, I. Purification and properties of intracellular alpha-L-arabinofuranosidase from Aspergillus niger 5-16 (1993), Biosci. Biotechnol. Biochem., 57, 1161-1165.
[Hirano 1994] Hirano, Y.; Tsumuraya, Y.; Hashimoto, Y. Characterization of spinach leaf alpha-L-arabinofuranosidases and beta-galactosidases and their synergistic action on an endogenous arabinogalactan-protein (1994), Physiol. Plant., 92, 286-296.
[Manin 1994] Manin, C.; Shareek, F.; Morosoli, R.; Klueppel, D. Purification and characterization of an alpha-L-arabinofuranosidase from Streptomyces lividans 66 and DNA sequence of the gene (abfA) (1994), Biochem. J., 302, 443-449.
[Schyns 1994] Schyns, P.J.Y.M.J.; de Frankrijker, J.; Zehnder, A.J.B.; Stams, A.J.M. Production, purification and characterization of an alpha-L-arabinofuranosidase from Bacteroides xylanolyticus X5-1 (1994), Appl. Microbiol. Biotechnol., 42, 548-554.
[Fernandez-Espinar 1994] Fernandez-Espinar, M.T.; Pena, J.L.; Pinaga, F.; Valles, S. alpha-L-arabinofuranosidase production by Aspergillus nidulans (1994), FEMS Microbiol. Lett., 115, 107-112.
[Kaneko 1994] Kaneko, S.; Sano, M.; Kusakabe, I. Purification and some properties of alpha-L-arabinofuranosidase from Bacillus subtilis 3-6 (1994), Appl. Environ. Microbiol., 60, 3425-3428.
[Gilead 1995] Gilead, S.; Shoham, Y. Purification and characterization of alpha-L-arabinofuranosidase from Bacillus stearothermophilus T-6 (1995), Appl. Environ. Microbiol., 61, 170-174.
[Schwarz 1995] Schwarz, W.H.; Bronnenmeier, K.; Krause, B.; Lottspeich, F.; Staudenbauer, W.L. Debranching of arabinoxylan: Properties of the thermoactive recombinant alpha-L-arabinofuranosidase from Clostridium stercoarium (ArfB) (1995), Appl. Microbiol. Biotechnol., 43, 856-860.
[Luonteri 1995] Luonteri, E.; Siika-aho, M.; Tenkanen, M.; Viikari, L. Purification and characterization of three alpha-arabinosidases from Aspergillus terreus (1995), J. Biotechnol., 38, 279-291.
[Scott 1997] Scott, M.; Connerton, I.F.; Harris, G.W.; Gravesen, T.N.; Madrid, S.M.; Mikkelsen, J.D. Crystallization and preliminary X-ray analysis of arabinofuranosidase C from Aspergillus niger strain 3M43 (1997), Acta Crystallogr. Sect. D, 53, 222-223.
[Luonteri 1999] Luonteri, E.; Kroon, P.A.; Tenkanen, M.; Teleman, A.; Williamson, G. Activity of an Aspergillus terreus alpha-arabinofuranosidase on phenolic-substituted oligosaccharides (1999), J. Biotechnol., 67, 41-48.
[Debeche 2000] Debeche, T.; Cummings, N.; Connerton, I.; Debeire, P.; O'Donohue, M.J. Genetic and biochemical characterization of a highly thermostable alpha-L-arabinofuranosidase from Thermobacillus xylanilyticus (2000), Appl. Environ. Microbiol., 66, 1734-1736.
[Christakopoulos 2000] Christakopoulos, P.; Katapodis, P.; Hatzinikolaou, D.G.; Kekos, D.; Macris, B.J. Purification and characterization of an extracellular alpha-L-arabinofuranosidase from Fusarium oxysporum (2000), Appl. Biochem. Biotechnol., 87, 127-133.
[Yanai 2000] Yanai, T.; Sato, M. Purification and characterization of a novel alpha-L-arabinofuranosidase from Pichia capsulata X91 (2000), Biosci. Biotechnol. Biochem., 64, 1181-1188.
[Tsujibo 2002] Tsujibo, H.; Takada, C.; Wakamatsu, Y.; Kosaka, M.; Tsuji, A.; Miyamoto, K.; Inamori, Y. Cloning and expression of an alpha-L-arabinofuranosidase gene (stxIV) from Streptomyces thermoviolaceus OPC-520 (2002), Biosci. Biotechnol. Biochem., 66, 434-438.
[Margolles 2003] Margolles, A.; de los Reyes-Gavillan, C.G. Purification and functional characterization of a novel alpha-L-arabinofuranosidase from Bifidobacterium longum B667 (2003), Appl. Environ. Microbiol., 69, 5096-5103.
[Rahman 2003b] Rahman, A.K.M.S.; Kato, K.; Kawai, S.; Takamizawa, K. Substrate specificity of the alpha-L-arabinofuranosidase from Rhizomucor pusillus HHT-1 (2003), Carbohydr. Res., 338, 1469-1476.
[Numan 2006] Numan, M.T.; Bhosle, N.B. alpha-L-Arabinofuranosidases: the potential applications in biotechnology (2006), J. Ind. Microbiol. Biotechnol., 33, 247-260.
[Sörensen 2006] Sörensen, H.R.; Jörgensen, C.T.; Hansen, C.H.; Jörgensen, C.I.; Pedersen, S.; Meyer, A.S. A novel GH43 alpha-L-arabinofuranosidase from Humicola insolens: mode of action and synergy with GH51 alpha-L-arabinofuranosidases on wheat arabinoxylan (2006), Appl. Microbiol. Biotechnol., 73, 850-861.
[de Wet 2008] de Wet, B.J.; Matthew, M.K.; Storbeck, K.; van Zyl, W.H.; Prior, B.A. Characterization of a family 54 alpha -L-arabinofuranosidase from Aureobasidium pullulans (2008), Appl. Microbiol. Biotechnol., 77, 975-983.
[Wan 2007] Wan, C.F.; Chen, W.H.; Chen, C.T.; Chang, M.D.; Lo, L.C.; Li, Y.K. Mutagenesis and mechanistic study of a glycoside hydrolase family 54 alpha-L-arabinofuranosidase from Trichoderma koningii (2007), Biochem. J., 401, 551-558.
[Kotake 2006] Kotake, T.; Tsuchiya, K.; Aohara, T.; Konishi, T.; Kaneko, S.; Igarashi, K.; Samejima, M.; Tsumuraya, Y. An alpha-L-arabinofuranosidase/beta-D-xylosidase from immature seeds of radish (Raphanus sativus L.) (2006), J. Exp. Bot., 57, 2353-2362.
[Canakci 2008] Canakci, S.; Kacagan, M.; Inan, K.; Belduz, A.O.; Saha, B.C. Cloning, purification, and characterization of a thermostable alpha-L-arabinofuranosidase from Anoxybacillus kestanbolensis AC26Sari (2008), Appl. Microbiol. Biotechnol., 81, 61-68.
[Inacio 2008] Inacio, J.M.; Correia, I.L.; de Sa-Nogueira, I. Two distinct arabinofuranosidases contribute to arabino-oligosaccharide degradation in Bacillus subtilis (2008), Microbiology, 154, 2719-2729.
[Rosli 2009] Rosli, H.G.; Civello, P.M.; Martinez, G.A. alpha-L-Arabinofuranosidase from strawberry fruit: cloning of three cDNAs, characterization of their expression and analysis of enzymatic activity in cultivars with contrasting firmness (2009), Plant Physiol. Biochem., 47, 272-281.
[Rasmussen 2010] Rasmussen, L.E.; Meyer, A.S. Endogeneous beta-D-xylosidase and alpha-L-arabinofuranosidase activity in flax seed mucilage (2010), Biotechnol. Lett., 32, 1883-1891.
[Goyal 2014] Goyal, A.; Ahmed, S.; Fontes, C.; Najmudin, S. Crystallization and preliminary X-ray crystallographic analysis of a novel alpha-L-arabinofuranosidase (CtGH43) from Clostridium thermocellum ATCC 27405 (2014), Acta Crystallogr. Sect. F, 70, 616-618.
[Culleton 2014] Culleton, H.; Mckie, V.; De Vries, R. Overexpression, purification and characterisation of homologous alpha-L-arabinofuranosidase and endo-1,4-beta-D-glucanase in Aspergillus vadensis (2014), J. Ind. Microbiol. Biotechnol., 14, 1697-1708.
[Lee 2014] Lee, S.H.; Lee, Y.E. Cloning, expression, and characterization of a thermostable GH51 alpha-L-arabinofuranosidase from Paenibacillus sp. DG-22 (2014), J. Microbiol. Biotechnol., 24, 236-244.
[Ahmed 2013b] Ahmed, S.; Luis, A.S.; Bras, J.L.; Ghosh, A.; Gautam, S.; Gupta, M.N.; Fontes, C.M.; Goyal, A. A novel alpha-L-arabinofuranosidase of family 43 glycoside hydrolase (Ct43Araf) from Clostridium thermocellum (2013), PLoS ONE, 8, e73575.
[Bouraoui 2016] Bouraoui, H.; Desrousseaux, M.L.; Ioannou, E.; Alvira, P.; Manai, M.; Remond, C.; Dumon, C.; Fernandez-Fuentes, N.; ODonohue, M.J. The GH51 alpha-L-arabinofuranosidase from Paenibacillus sp. THS1 is multifunctional, hydrolyzing main-chain and side-chain glycosidic bonds in heteroxylans (2016), Biotechnol. Biofuels, 9, 140.
[Yuan 2016] Yuan, Y.; Hu, Y.; Zhang, H.; Leng, J.; Li, F.; Zhao, X.; Gao, J.; Zhou, Y. Characterization of a recombinant multifunctional glycoside hydrolase family 3 beta-xylosidase/alpha-L-arabinofuranosidase/beta-glucosidase from Cellulosimicrobium cellulans sp. 21 (2016), J. Mol. Catal. B, 131, 65-72 .
[Hu 2018] Hu, Y.; Yan, X.; Zhang, H.; Liu, J.; Luo, F.; Cui, Y.; Wang, W.; Zhou, Y. Cloning and expression of a novel alpha-1,3-arabinofuranosidase from Penicillium oxalicum sp. 68 (2018), AMB Express, 8, 51 .